MNXR194227: reaction in the MetaNetX namespace

Reaction: an N-(fatty acyl)-L-glutamine (MNXM1133208) + H2O (WATER) = a fatty acid (MNXM1371144) + L-glutamine (MNXM37)
Not balanced or not checked.

The same reaction in each source database:
- Rhea 64208: an N-(fatty acyl)-L-glutamine + H2O = L-glutamine + a fatty acid
